Pathway: adenosylcobalamin biosynthesis
Organism: Desulfitobacterium hafniense (strain DSM 10664 / DCB-2)

Class: Cofactor biosynthesis

Member: Cobyric acid synthase, gene cobQ (Dhaf_1304), UniProt B8G242
  Function: Catalyzes amidations at positions B, D, E, and G on adenosylcobyrinic A,C-diamide. NH(2) groups are provided by glutamine, and one molecule of ATP is hydrogenolyzed for each amidation.
  Evidence for the pathway: by sequence model
